KIFC3: innate immunity interactions
Curated in InnateDB. Organism: Homo sapiens.

APP physically associates with KIFC3 (physical association). protein array, PMID 21832049